Organism: Stenotrophomonas maltophilia (strain K279a)

Member: Serine hydroxymethyltransferase, gene glyA (Smlt0718), UniProt B2FNK2, EC 2.1.2.1
  (6R)-5,10-methylene-5,6,7,8-tetrahydrofolate + glycine + H2O = (6S)-5,6,7,8-tetrahydrofolate + L-serine [RHEA:15481]
  Cofactors: pyridoxal 5'-phosphate
  Location: Cytoplasm
  Evidence for the pathway: by sequence model

Pathway: tetrahydrofolate interconversion (one-carbon metabolism) in Stenotrophomonas maltophilia (strain K279a).
